Reaction: L-ornithine (MNXM741175) [side 1] + L-tryptophan (MNXM741553) [side 2] = L-ornithine (MNXM741175) [side 2] + L-tryptophan (MNXM741553) [side 1]
Mass and charge balanced. Transport between compartments.
Compounds:
- L-ornithine (MNXM741175; chebi:46911), C5H13N2O2, charge 1, SMILES [NH3+]CCC[C@H]([NH3+])C(=O)[O-]
- L-tryptophan (MNXM741553; chebi:57912), C11H12N2O2, charge 0, SMILES [NH3+][C@@H](CC1=CNC2=C1C=CC=C2)C(=O)[O-]

The same reaction in each source database:
- BiGG: Ornithine [cytosol] + L-Tryptophan [extracellular] = L-Tryptophan [cytosol] + Ornithine [extracellular]
- VMH: L-tryptophan [cytosol] + Ornithine [extracellular] => Ornithine [cytosol] + L-tryptophan [extracellular]

Names: Amino Acid-Polyamine-Organocation (APC)
EC numbers: 2.A.3.8.15
Source identifiers: BiGG r2029, VMH r2029
MetaNetX MNXR105939
